6 reactions in ModelSEED biochemistry, ordered through shared intermediates.

1. L-Phenylalanine:2-oxoglutarate aminotransferase (rxn00493): 2-Oxoglutarate + L-Phenylalanine <=> L-Glutamate + Phenylpyruvate. EC 2.6.1.1, 2.6.1.5, 2.6.1.57, 2.6.1.58, 2.6.1.9; dG'0 -0.0 +/- 0.0 kcal/mol (openTECR)
2. phenylpyruvate reductase (rxn21135): Phenylpyruvate + Donor-H2 <=> PLCT + Acceptor
3. unnamed reaction (rxn40746): Phenylpropanoate + ETF-Oxidized <=> (E)-Cinnamate + ETF-Reduced. EC 1.3.8.M4
4. cinnamoyl-CoA:phenyllactate CoA-transferase (rxn17738): Cinnamoyl-CoA + (R)-phenyllactate <=> (E)-Cinnamate + (R)-Phenyllactyl-CoA. EC 2.8.3.17
5. unnamed reaction (rxn43002): (R)-Phenyllactyl-CoA <=> H2O + Cinnamoyl-CoA. dG'0 0.6 +/- 0.4 kcal/mol (eQuilibrator)
6. unnamed reaction (rxn47548): NAD + (R)-phenyllactate <=> NADH + H+ + Phenylpyruvate

Name of this MetaCyc pathway: L-phenylalanine degradation VI (Stickland reaction)
Classes: L-phenylalanine Degradation; Proteinogenic Amino Acid Degradation; Amino Acid Degradation; Degradation/Utilization/Assimilation